Sco-GEM: 4,4'-diapolycopenedioate biosynthesis
Organism: Streptomyces coelicolor A3(2)
1 reaction and 1 gene.
The model file names no subsystems; reactions are grouped by the subsystem or pathway that their identifiers have in BiGG, VMH, KEGG or MetaCyc, so a group may be only a fragment of its pathway.

1. 4,4'-diapolycopenedial dehydrogenase (44DPCDH)
   4,4'-diapolycopenedial + 2 Hydrogen-acceptor + 2 H2O -> 4,4'-diapolycopenedioate + 2 Hydrogen-donor + 2 H+  (cytoplasm)
   Genes: G_SCO6793
   KEGG R11914; MetaNetX MNXR117424